a 1,2-diacyl-sn-glycero-3-phospho-[alpha-D-6-acyl-mannopyranosyl-(1<->6)-D-myo-inositol] (cpd41591) in ModelSEED biochemistry

formula C18H25O19PR3, charge -1; SMILES *C(=O)OC[C@H](COP(=O)([O-])O[C@H]1[C@H](O)[C@@H](O)[C@H](O)[C@@H](O)[C@H]1O[C@H]1O[C@H](COC(*)=O)[C@@H](O)[C@H](O)[C@@H]1O)OC(*)=O

Synonyms: Ac1PIM1

ChEBI 88053

Formed in:
- 1-phosphatidyl-myo-inositol 2-mannose + an acyl-CoA <=> CoA + a 1,2-diacyl-sn-glycero-3-phospho-[alpha-D-6-acyl-mannopyranosyl-(1<->6)-D-myo-inositol] (rxn52464)
Consumed in:
- GDP-mannose + a 1,2-diacyl-sn-glycero-3-phospho-[alpha-D-6-acyl-mannopyranosyl-(1<->6)-D-myo-inositol] <=> GDP + H+ + Phosphatidyl-myo-inositol-Man-6-acyl-Man (rxn53313)